Category: GapJunction;StructuralAndAdhesion
Organism: Homo sapiens
Source: Surfaceome, subclasses

Members (13):
- GJA1, GJA3, GJA4, GJB1, GJB2, GJB3, GJB4, GJB5, GJB6, GJB7, GJC2, GJC3, GJD2